Organism: Mus musculus
Source: miRTarBase
Content: experimentally tested microRNA to target interactions; genes are those of the organism named

Weak evidence from HITS-CLIP聽, PMID 24038734 (1):
- Vmp1 (vacuole membrane protein 1)

microRNA: hsa-miR-513b-3p
